Text mining of the figure suggests these Caenorhabditis elegans genes: lin-3, let-23, lin-12

Caption: Through LET-23/EGFR receptor, the graded inductive signal, LIN-3/EGF, secreted from the anchor cell (AC) promotes the 1° fate and activates expression of genes encoding ligands for the LIN-12 receptor in P6.p. Lateral signaling mediated by these ligands via LIN-12 promotes gene expression specific for the 2° fate in P5.p and P7.p, including lst (lateral signal target) genes. The lst genes that encode inhibitors of the LIN-3 signaling pathway antagonize the 1°-fate inductive effects of LIN-3 on P5.p and P7.p.
Paper: Dissection of Genetic Pathways in C. elegans. Zheng Wang, et al. Methods Cell Biol. ;106:113-157. PMC4116751, F7
Pathway figure: Model Genetic Pathways
